enviPath rule 1-Nitro-1,2-dihydro-1,3,5-triazine > 1-Nitro-1,3,5-triazinane-2,4-diol: [#8-:11]-[#7+:9](=[O:10])-[#7:8]-1-[#6:7]-[#7:1]=[#6:2]([H])-[#7:3]=[#6:4]([H])-1>>[#8]-[#6:2]-1-[#7:1]-[#6:7]-[#7:8](-[#6:4](-[#8])-[#7:3]-1)-[#7+:9](-[#8-:11])=[O:10]

[#8-:11]-[#7+:9](=[O:10])-[#7:8]-1-[#6:7]-[#7:1]=[#6:2]([H])-[#7:3]=[#6:4]([H])-1
[#8]-[#6:2]-1-[#7:1]-[#6:7]-[#7:8](-[#6:4](-[#8])-[#7:3]-1)-[#7+:9](-[#8-:11])=[O:10]